Pathway: NAD(+) biosynthesis
Organism: Rhizobium rhizogenes (strain K84 / ATCC BAA-868) (Agrobacterium radiobacter)

Class: Cofactor biosynthesis

Sub-pathway: NAD(+) from deamido-NAD(+) (ammonia route)
Step 1 of 1: NH(3)-dependent NAD(+) synthetase, gene nadE (Arad_7634), UniProt B9JNG1, EC 6.3.1.5
  deamido-NAD(+) + NH4(+) + ATP = AMP + diphosphate + NAD(+) + H(+) [RHEA:21188]
  Evidence for the pathway: by sequence model

Sub-pathway: nicotinate D-ribonucleotide from nicotinate
Step 1 of 1: Nicotinate phosphoribosyltransferase, gene pncB (Arad_0309), UniProt B9J6S5, EC 6.3.4.21
  5-phospho-alpha-D-ribose 1-diphosphate + nicotinate + ATP + H2O = nicotinate beta-D-ribonucleotide + ADP + phosphate + diphosphate [RHEA:36163]
  Function: Catalyzes the synthesis of beta-nicotinate D-ribonucleotide from nicotinate and 5-phospho-D-ribose 1-phosphate at the expense of ATP.
  Evidence for the pathway: by sequence model
